Caption: . Synthesis of studied molecules. A representative synthetic pathway illustrating the construction of symmetrically disubstituted (A), asymmetrically disubstituted (B) and thioacetate-terminated (C) anthracenes.
Paper: Tuning the thermoelectrical properties of anthracene-based self-assembled monolayers †Electronic supplementary information (ESI) available: Synthesis of the molecules, device fabrication and characterization, charge transport in all the devices, charge transfer characterization and the theoretical demonstration of molecular orbitals as well as the calculated transmission coefficient of gold/molecule/gold systems for all molecules. See DOI: 10.1039/d0sc02193h . Ali Ismael, et al. Chem Sci. 2020 Jul 14;11(26):6836-6841. PMC7504895, S1
Pathway figure: Synthesis of studied molecules.
